MNXR152746: Acetic ester transport extracellular

Reaction: Acetic ester [side 1] = Acetic ester [side 2]
Mass and charge balanced. Transport between compartments.
Compounds:
- Acetic ester (MNXM729092; biggM:aces)

The same reaction in each source database:
- BiGG ACESt (Acetic ester transport extracellular): Acetic ester C4H8O2 [extracellular] = Acetic ester C4H8O2 [cytosol]
- BiGG EX_aces_e (Acetic ester exchange): Acetic ester C4H8O2 [model boundary] = Acetic ester C4H8O2 [extracellular]
